Acylsugar biosynthetic pathway in S
An Integrated Analytical Approach Reveals Trichome Acylsugar Metabolite Diversity in the Wild Tomato Solanum pennellii. Daniel B. Lybrand, et al. Metabolites. 2020 Oct;10(10):401. PMC7599763, F1

The acylsugar biosynthetic pathway in S. pennellii. Enzymes including acyl CoA synthetase (ACS), enoyl CoA hydratase (ECH), and isopropylmalate synthase 3 (IPMS3) contribute to production of the acyl CoA pool. Acylsugar acyltransferases (ASATs) constitute the core acylsugar pathway and transfer acyl chains from acyl CoA molecules to a sucrose core. ASFF1 and ASHs catalyze acylsugar turnover or degradation by hydrolyzing the fructose moiety of the sugar core and acyl chains, respectively. Acylsugar nomenclature is as follows: the first letter indicates the sugar core (“S” for sucrose, “G” for glucose); the number before the colon indicates the number of acyl chains; the number after the colon indicates the sum of carbons in all acyl chains; the numbers in parentheses indicate the number of carbons in individual acyl chains. ACS—acyl CoA synthetase; ASAT—acylsucrose acyltransferase; ASFF—acylsucrose fructofuranosidase; ASH—acylsugar hydrolase; CoA—coenzyme A; ECH—enoyl CoA hydratase; IPMS—isopropyl malate synthase.
